EC 2.7.7.67: CDP-2,3-bis-(O-geranylgeranyl)-sn-glycerol synthase

Other names: CDP-2,3-bis-O-(geranylgeranyl)-sn-glycerol synthase; CDP-archaeol synthase; CDP-unsaturated archaeol synthase
Class: Transferases (EC 2.-.-.-) > Transferring phosphorus-containing groups (EC 2.7.-.-) > Nucleotidyltransferases (EC 2.7.7.-)
Reaction catalysed:
- 2,3-bis-O-(geranylgeranyl)-sn-glycerol 1-phosphate + CTP + H(+) = CDP-2,3-bis-O-(geranylgeranyl)-sn-glycerol + diphosphate
Rhea reactions: 2,3-bis-O-(geranylgeranyl)-sn-glycerol 1-phosphate + CTP + H(+) = CDP-2,3-bis-O-(geranylgeranyl)-sn-glycerol + diphosphate (RHEA:25690)
Comments:
- Catalyzes one of the steps in the biosynthesis of polar lipids in archaea, which are characterized by having an sn-glycero-1-phosphate backbone rather than an sn-glycero-3-phosphate backbone as is found in bacteria and eukaryotes.
- Formerly EC 2.7.7.n2.
Cofactors recorded on its proteins: Mg(2+) (54)
Pathways recorded on its proteins:
- Membrane lipid metabolism; glycerophospholipid metabolism (54)

Swiss-Prot proteins (54 in 54 organisms):
- Aeropyrum pernix (strain ATCC 700893 / DSM 11879 / JCM 9820 / NBRC 100138 / K1): carS (Q9YF05)
- Archaeoglobus fulgidus (strain ATCC 49558 / DSM 4304 / JCM 9628 / NBRC 100126 / VC-16): carS (O28534)
- Haloarcula marismortui (strain ATCC 43049 / DSM 3752 / JCM 8966 / VKM B-1809) (Halobacterium marismortui): carS (Q5UY54)
- Halobacterium salinarum (strain ATCC 29341 / DSM 671 / R1): carS (B0R737)
- Halobacterium salinarum (strain ATCC 700922 / JCM 11081 / NRC-1) (Halobacterium halobium): carS (Q9HNG1)
- Haloquadratum walsbyi (strain DSM 16790 / HBSQ001): carS (Q18FD0)
- Halorubrum lacusprofundi (strain ATCC 49239 / DSM 5036 / JCM 8891 / ACAM 34): carS (B9LSA9)
- Hyperthermus butylicus (strain DSM 5456 / JCM 9403 / PLM1-5): carS (A2BN92)
- Methanocaldococcus jannaschii (strain ATCC 43067 / DSM 2661 / JAL-1 / JCM 10045 / NBRC 100440) (Methanococcus jannaschii): carS (Q58995)
- Methanocella arvoryzae (strain DSM 22066 / NBRC 105507 / MRE50): carS (Q0W6Q1)
- Methanococcoides burtonii (strain DSM 6242 / NBRC 107633 / OCM 468 / ACE-M): carS (Q12X42)
- Methanococcus aeolicus (strain ATCC BAA-1280 / DSM 17508 / OCM 812 / Nankai-3): carS (A6UWB6)
- Methanococcus maripaludis (strain C5 / ATCC BAA-1333): carS (A4G0M1)
- Methanococcus maripaludis (strain C6 / ATCC BAA-1332): carS (A9A8W5)
- Methanococcus maripaludis (strain C7 / ATCC BAA-1331): carS (A6VHW4)
- Methanococcus maripaludis (strain DSM 14266 / JCM 13030 / NBRC 101832 / S2 / LL): carS (Q6LWL1)
- Methanococcus vannielii (strain ATCC 35089 / DSM 1224 / JCM 13029 / OCM 148 / SB): carS (A6UQY1)
- Methanocorpusculum labreanum (strain ATCC 43576 / DSM 4855 / Z): carS (A2SQ88)
- Methanoculleus marisnigri (strain ATCC 35101 / DSM 1498 / JR1): carS (A3CU85)
- Methanopyrus kandleri (strain AV19 / DSM 6324 / JCM 9639 / NBRC 100938): carS (Q8TWG2)
- Methanoregula boonei (strain DSM 21154 / JCM 14090 / 6A8): carS (A7I6J9)
- Methanosarcina acetivorans (strain ATCC 35395 / DSM 2834 / JCM 12185 / C2A): carS (Q8TKT8)
- Methanosarcina barkeri (strain Fusaro / DSM 804): carS (Q465Q6)
- Methanosarcina mazei (strain ATCC BAA-159 / DSM 3647 / Goe1 / Go1 / JCM 11833 / OCM 88) (Methanosarcina frisia): carS (Q8Q0J5)
- Methanosphaera stadtmanae (strain ATCC 43021 / DSM 3091 / JCM 11832 / MCB-3): carS (Q2NHB7)
- Methanosphaerula palustris (strain ATCC BAA-1556 / DSM 19958 / E1-9c): carS (B8GEE2)
- Methanospirillum hungatei JF-1 (strain ATCC 27890 / DSM 864 / NBRC 100397 / JF-1): carS (Q2FLB3)
- Methanothermobacter thermautotrophicus (strain ATCC 29096 / DSM 1053 / JCM 10044 / NBRC 100330 / Delta H) (Methanobacterium thermoautotrophicum): carS (O26920)
- Methanothrix thermoacetophila (strain DSM 6194 / JCM 14653 / NBRC 101360 / PT) (Methanosaeta thermophila): carS (A0B8Y7)
- Natronomonas pharaonis (strain ATCC 35678 / DSM 2160 / CIP 103997 / JCM 8858 / NBRC 14720 / NCIMB 2260 / Gabara) (Halobacterium pharaonis): carS (Q3ITE8)
- Picrophilus torridus (strain ATCC 700027 / DSM 9790 / JCM 10055 / NBRC 100828 / KAW 2/3): carS (Q6L013)
- Pyrobaculum aerophilum (strain ATCC 51768 / DSM 7523 / JCM 9630 / CIP 104966 / NBRC 100827 / IM2): carS (Q8ZYR4)
- Pyrobaculum arsenaticum (strain DSM 13514 / JCM 11321 / PZ6): carS (A4WN93)
- Pyrobaculum calidifontis (strain DSM 21063 / JCM 11548 / VA1): carS (A3MXY4)
- Pyrobaculum islandicum (strain DSM 4184 / JCM 9189 / GEO3): carS (A1RSF4)
- Pyrococcus abyssi (strain GE5 / Orsay): carS (Q9UY86)
- Pyrococcus furiosus (strain ATCC 43587 / DSM 3638 / JCM 8422 / Vc1): carS (Q8U3Q8)
- Pyrococcus horikoshii (strain ATCC 700860 / DSM 12428 / JCM 9974 / NBRC 100139 / OT-3): carS (O58081)
- Saccharolobus islandicus (strain L.S.2.15 / Lassen #1) (Sulfolobus islandicus): carS (C3MQ04)
- Saccharolobus islandicus (strain M.14.25 / Kamchatka #1) (Sulfolobus islandicus): carS (C3MVC3)
- Saccharolobus islandicus (strain M.16.27) (Sulfolobus islandicus): carS (C3N5M2)
- Saccharolobus islandicus (strain M.16.4 / Kamchatka #3) (Sulfolobus islandicus): carS (C4KH98)
- Saccharolobus islandicus (strain Y.G.57.14 / Yellowstone #1) (Sulfolobus islandicus): carS (C3NE86)
- Saccharolobus islandicus (strain Y.N.15.51 / Yellowstone #2) (Sulfolobus islandicus): carS (C3NHG3)
- Saccharolobus solfataricus (strain ATCC 35092 / DSM 1617 / JCM 11322 / P2) (Sulfolobus solfataricus): carS (Q9UXG3)
- Staphylothermus marinus (strain ATCC 43588 / DSM 3639 / JCM 9404 / F1): carS (A3DM64)
- Sulfolobus acidocaldarius (strain ATCC 33909 / DSM 639 / JCM 8929 / NBRC 15157 / NCIMB 11770): carS (Q4JAC0)
- Sulfurisphaera tokodaii (strain DSM 16993 / JCM 10545 / NBRC 100140 / 7) (Sulfolobus tokodaii): carS (Q975E2)
- Thermococcus gammatolerans (strain DSM 15229 / JCM 11827 / EJ3): carS (C5A2X0)
- Thermococcus kodakarensis (strain ATCC BAA-918 / JCM 12380 / KOD1) (Pyrococcus kodakaraensis (strain KOD1)): carS (Q5JEX0)
- Thermococcus onnurineus (strain NA1): carS (B6YUC9)
- Thermofilum pendens (strain DSM 2475 / Hrk 5): carS (A1RXB2)
- Thermoplasma acidophilum (strain ATCC 25905 / DSM 1728 / JCM 9062 / NBRC 15155 / AMRC-C165): carS (Q9HLW7)
- Thermoplasma volcanium (strain ATCC 51530 / DSM 4299 / JCM 9571 / NBRC 15438 / GSS1): carS (Q97CB5)
